Candidate Homo sapiens genes, from OCR of the figure and alias matching: STAT3, TLR4, HMGB1, MYD88, TLR2, TLR9, RHEB, TSC2, TSC1

Caption: Porphyromonas gingivalis translocation via the oral–gut–liver axis: mechanisms of gut dysbiosis and inflammatory synergy. (1) P. gingivalis activates TLR4 signaling, promoting IL-6/IFN-γ secretion and exacerbating Th17/Treg imbalance via STAT3/RORγt signaling, thereby aggravating intestinal inflammation, and releases DAMPs (HMGB1, histones, HSPs) to activate TLR2, TLR5, and TLR9 expression, exacerbating local inflammation. (2) IL-6 upregulates claudin-2 (via MEK/ERK and PI3K pathways), increasing intestinal permeability, while TNF-α/ROS-induced epithelial apoptosis synergistically disrupts gut microbiota homeostasis; pathogens and toxic products enter the liver via the portal vein. In this figure, arrows indicate cascade reactions or downstream products, and lines with termination bars represent inhibitory effects. Abbreviations: Treg, regulatory T cell; TRIF, TIR-domain-containing adapter-inducing interferon-β; TSC1/2, tuberous sclerosis complex 1/2; Rheb, Ras homolog enriched in brain; mTORC1, mechanistic target of rapamycin complex 1; HMGB1, high-mobility group box 1 protein; HSPs, heat shock proteins; STAT3, signal transducer and activator of transcription 3; RORγt, retinoic acid-related orphan receptor gamma t; PI3K, phosphatidylinositol 3-kinase; Akt, AKT serine/threonine kinase; DAMPs, damage-associated molecular patterns; TLR5, Toll-like receptor 5. Created with BioRender.com and based on the work of [158,159,160,161,162]
Paper: Periodontitis and Chronic Liver Disease: Mechanistic Insights Focusing on Porphyromonas gingivalis—A Narrative Review. Yue Ying, et al. Microorganisms. 2026 Apr;14(4). PMC13119447, F5
Pathway figure: Porphyromonas gingivalis translocation via the oral–gut–liver axis: mechanisms of gut dysbiosis and inflammatory synergy
